Enterobacterial common antigen biosynthesis in Salmonella paratyphi C (strain RKS4594)

Class: Bacterial outer membrane biogenesis

Member: TDP-N-acetylfucosamine:lipid II N-acetylfucosaminyltransferase, gene wecF (SPC_4041), UniProt C0Q3A6, EC 2.4.1.325
  beta-D-ManNAcA-(1->4)-alpha-D-GlcNAc-di-trans,octa-cis-undecaprenyl diphosphate + dTDP-4-acetamido-4,6-dideoxy-alpha-D-galactose = alpha-D-FucNAc4-(1->4)-beta-D-ManNAcA-(1->4)-D-GlcNAc-undecaprenyl diphosphate + dTDP + H(+) [RHEA:28759]
  Location: Cell inner membrane; Peripheral membrane protein
  Function: Catalyzes the synthesis of Und-PP-GlcNAc-ManNAcA-Fuc4NAc (Lipid III), the third lipid-linked intermediate involved in ECA synthesis.
  Evidence for the pathway: by sequence model
Member: UDP-N-acetyl-D-mannosaminuronic acid transferase, gene wecG (SPC_4043), UniProt C0Q3A8, EC 2.4.1.180
  UDP-N-acetyl-alpha-D-mannosaminouronate + N-acetyl-alpha-D-glucosaminyl-di-trans,octa-cis-undecaprenyl diphosphate = beta-D-ManNAcA-(1->4)-alpha-D-GlcNAc-di-trans,octa-cis-undecaprenyl diphosphate + UDP + H(+) [RHEA:28366]
  Function: Catalyzes the synthesis of Und-PP-GlcNAc-ManNAcA (Lipid II), the second lipid-linked intermediate involved in enterobacterial common antigen (ECA) synthesis.
  Evidence for the pathway: by sequence model
